Variant: F13A1 mutation
KEGG variant 2162v1, Homo sapiens
Type: Loss of function
Gene: F13A1  coagulation factor XIII A chain

[Variations]
* mutations; OmimVar: 134570

[Networks]
* Coagulation cascade (nt06514)

[Diseases]
* Factor XIII deficiency (H00945)
* Myocardial infarction (H01730)

[References]
* Mikkola H et al. Molecular mechanism of a mild phenotype in coagulation factor XIII (FXIII) deficiency: a splicing mutation permitting partial correct splicing of FXIII A-subunit mRNA. Blood 89:1279-87 (1997) PMID:9028951
* Ambroziak M et al. Increased coagulation factor XIII activity but not genetic variants of coagulation factors is associated with myocardial infarction in young patients. J Thromb Thrombolysis 48:519-527 (2019) doi:10.1007/s11239-019-01856-3
